(alpha-D-mannosyl)3-beta-D-mannosyl-diacetylchitodiphosphodolichol (cpd15252) in ModelSEED biochemistry

formula C55H94N2O37P2, charge -2, mass 1436.0

BiGG m3macchitppdol

Formed in:
- GDP-mannose + (alpha-D-mannosyl)2-beta-D-mannosyl-diacetylchitobiosyldiphosphodolichol <=> GDP + H+ + (alpha-D-mannosyl)3-beta-D-mannosyl-diacetylchitodiphosphodolichol (rxn09509)
Consumed in:
- GDP-mannose + (alpha-D-mannosyl)3-beta-D-mannosyl-diacetylchitodiphosphodolichol <=> GDP + (alpha-D-Mannosyl)4-beta-D-mannosyl-diacetylchitobiosyldiphosphodolichol (rxn09508)